Reaction: (indol-3-yl)acetate (MNXM383) + ADP (MNXM40333) + H2O2 (MNXM732620) = indole-3-acetaldehyde (MNXM518) + O2 (MNXM735438) + H2O (WATER)
Not balanced or not checked.
Compounds:
- (indol-3-yl)acetate (MNXM383; chebi:30854), C10H8NO2, charge -1, SMILES O=C([O-])CC1=CNC2=C1C=CC=C2
- ADP (MNXM40333; chebi:456216), C10H12N5O10P2, charge -3, SMILES NC1=NC=NC2=C1N=CN2[C@@H]1O[C@H](COP(=O)([O-])OP(=O)([O-])[O-])[C@@H](O)[C@H]1O
- H2O2 (MNXM732620; chebi:16240), H2O2, charge 0, SMILES [H]OO[H]
- indole-3-acetaldehyde (MNXM518; chebi:18086), C10H9NO, charge 0, SMILES O=CCC1=CNC2=C1C=CC=C2
- O2 (MNXM735438; chebi:15379), O2, charge 0, SMILES O=O
- H2O (WATER; mnx:WATER), H2O, charge 0, SMILES [H]O[H]

The same reaction in each source database:
- ModelSEED: H2O + O2 + Indoleacetaldehyde = ADP + H2O2 + Indoleacetate

Names: indole-3-acetaldehyde:oxygen oxidoreductase; R02681_c; indole-3-acetaldehyde oxidase
EC numbers: 1.2.3.7 (indole-3-acetaldehyde oxidase)
Source identifiers: ModelSEED rxn31665
MetaNetX MNXR179978
